Pentose phosphate pathway

Organism: Saccharomyces cerevisiae S288C
Source: YMDB

Reactions of these enzymes among the pathway's metabolites:
1. Ribose 1-phosphate <=> alpha-D-ribose 5-phosphate; enzyme: Phosphoglucomutase-2 (PGM2), Phosphoglucomutase-1 (PGM1)
2. Adenosine triphosphate + alpha-D-ribose 5-phosphate <=> Adenosine monophosphate + hydron + Phosphoribosyl pyrophosphate; enzyme: Ribose-phosphate pyrophosphokinase 5 (PRS5), Ribose-phosphate pyrophosphokinase 2 (PRS2), Ribose-phosphate pyrophosphokinase 3 (PRS3), Ribose-phosphate pyrophosphokinase 4 (PRS4)
3. D-Ribose 5-phosphate + Adenosine triphosphate => Adenosine monophosphate + hydron + Phosphoribosyl pyrophosphate; enzyme: Ribose-phosphate pyrophosphokinase 5 (PRS5), Ribose-phosphate pyrophosphokinase 2 (PRS2), Ribose-phosphate pyrophosphokinase 3 (PRS3), Ribose-phosphate pyrophosphokinase 4 (PRS4)
4. water + 6-Phosphonoglucono-D-lactone => 6-Phosphogluconic acid + hydron; enzyme: 6-phosphogluconolactonase 4 (SOL4), 6-phosphogluconolactonase 3 (SOL3)
5. Xylulose 5-phosphate => D-ribulose 5-phosphate; enzyme: Ribulose-phosphate 3-epimerase (RPE1)
6. D-ribulose 5-phosphate <=> Xylulose 5-phosphate; enzyme: Ribulose-phosphate 3-epimerase (RPE1)

Proteins:
Phosphoglucomutase-2 (PGM2, YMR105C, P37012); Phosphoglucomutase-1 (PGM1, YKL127W, P33401); Transketolase 2 (TKL2, YBR117C, P33315); Transaldolase NQM1 (NQM1, YGR043C, P53228); 6-phosphofructokinase subunit alpha (PFK1, YGR240C, P16861); 6-phosphofructokinase subunit beta (PFK2, YMR205C, P16862); Transketolase 1 (TKL1, YPR074C, P23254); Fructose-1,6-bisphosphatase (FBP1, YLR377C, P09201); Glucose-6-phosphate isomerase (PGI1, YBR196C, P12709); Ribose-phosphate pyrophosphokinase 5 (PRS5, YOL061W, Q12265); Ribose-phosphate pyrophosphokinase 2 (PRS2, YER099C, P38620); Ribose-phosphate pyrophosphokinase 1 (PRS1, YKL181W, P32895); Ribose-phosphate pyrophosphokinase 3 (PRS3, YHL011C, P38689); Fructose-bisphosphate aldolase (FBA1, YKL060C, P14540); Probable ribokinase (RBK1, YCR036W, P25332); Probable gluconokinase (YDR248C, Q03786); Ribose-5-phosphate isomerase (RKI1, YOR095C, Q12189); 6-phosphogluconolactonase 4 (SOL4, YGR248W, P53315); 6-phosphogluconate dehydrogenase, decarboxylating 1 (GND1, YHR183W, P38720); 6-phosphogluconate dehydrogenase, decarboxylating 2 (GND2, YGR256W, P53319); Phosphoglucomutase YMR278W (PRM15, YMR278W, Q03262); Ribulose-phosphate 3-epimerase (RPE1, YJL121C, P46969); Transaldolase (TAL1, YLR354C, P15019); Glucose-6-phosphate 1-dehydrogenase (ZWF1, YNL241C, P11412); Ribose-phosphate pyrophosphokinase 4 (PRS4, YBL068W, P38063); 6-phosphogluconolactonase 3 (SOL3, YHR163W, P38858)

Metabolites:
Ribose 1-phosphate; D-Glyceraldehyde 3-phosphate; D-Ribose 5-phosphate; 6-Phosphonoglucono-D-lactone; Beta-D-Glucose; Pyruvic acid; 6-Phosphogluconic acid; D-Erythrose 4-phosphate; D-Ribose; D-Glucose; Beta-D-Glucose 6-phosphate; Xylulose 5-phosphate; Gluconic acid; Phosphoribosyl pyrophosphate; D-glyceraldehyde; alpha-D-ribose 5-phosphate; 2-deoxy-D-ribose; 2-deoxy-D-ribose 5-phosphate; 2-deoxy-D-ribofuranose 1-phosphate; 2-phospho-D-glyceric acid; D-gluconate; 6-phospho-2-dehydro-D-gluconic acid; Glucose 6-phosphate; D-ribulose 5-phosphate; gluconate; 2-phospho-d-glycerate; pyruvate; 6-phospho-D-gluconate